Organism: Saccharomyces cerevisiae S288C
Source: CYC2008 curated catalogue

Subunits:
1. GTB1
2. ROT2

Method: Affinity Capture-Western,Co-purification
References: PMID 16373354

Complex: Rot2p/Gtb1p complex